n-Alkanal (cpd14502) in ModelSEED biochemistry

KEGG C15596

Formed in:
- 3 O2 + Acyl-[acyl-carrier protein] + 2 Reduced flavodoxin <=> 3 H2O + 2 Oxidized flavodoxin + n-Alkanal + Pimelyl-[acyl-carrier protein] (rxn40022, EC 1.14.15.12)
Consumed in:
- NAD + n-Alkanal <=> NADH + H+ + Alk-2-enal (rxn07246, EC 1.3.1.74)
- NADP + n-Alkanal <=> NADPH + H+ + Alk-2-enal (rxn07247, EC 1.3.1.102, 1.3.1.74)